Curated chemical-gene interactions, Comparative Toxicogenomics Database
Organism: organism not stated

The compound binds to protein:
- ZFP36 (PMID 17087518)

Interactions in context:
- Edetic Acid inhibits the reaction [[Hydrogen Peroxide co-treated with the compound] results in increased oxidation of PTH protein] (PMID 19455640)
- [Hydrogen Peroxide co-treated with the compound] results in increased oxidation of PTH protein (PMID 19455640)
- Mannitol inhibits the reaction [[Hydrogen Peroxide co-treated with the compound] results in increased oxidation of PTH protein] (PMID 19455640)
- Methionine inhibits the reaction [[Hydrogen Peroxide co-treated with the compound] results in increased oxidation of PTH protein] (PMID 19455640)

Effects on cell and tissue processes:
- [the compound co-treated with Ascorbic Acid] results in increased membrane lipid catabolic process (PMID 8829564)
- Propofol inhibits the reaction [[Ascorbic Acid co-treated with the compound] results in increased membrane lipid catabolic process] (PMID 8829564)
- Vitamin E inhibits the reaction [[Ascorbic Acid co-treated with the compound] results in increased membrane lipid catabolic process] (PMID 8829564)

Compound: Ferrous Compounds (MeSH D005296)
